Proposed biosynthetic pathway of LC‐alkanes pentadecane and heptadecane in Pogostemon cablin
Pathway elucidation and heterologous reconstitution of the long‐chain alkane pentadecane biosynthesis from Pogostemon cablin
. Jing Wen, et al. Plant Biotechnol J. 2025 Feb;23(2). PMC11772327, F1

The proposed biosynthetic pathway of LC‐alkanes pentadecane and heptadecane in Pogostemon cablin. The schematic view of the proposed biosynthetic pathway of LC‐alkanes pentadecane and heptadecane in Pogostemon cablin is based on the fatty acid and VLC‐alkane biosynthetic pathways in Arabidopsis (Bernard et al., 2012; Bernard and Joubès, 2013; Lee and Suh, 2015; Pascal et al., 2019). The C16 and C18 free fatty acids (FFAs) that are synthesized through the plastidial de novo synthesis pathway are exported by fatty acid exporters (FAX) (Bonaventure et al., 2003) from plastid into cytosol and activated to C16 acyl‐CoA (palmitoyl‐CoA) and C18 acyl‐CoA (stearyl‐CoA) by long‐chain acyl‐CoA synthetase (LACS) (Schnurr et al., 2004; Weng et al., 2010; Zheng et al., 2019), respectively. The enzymatic alkane‐forming complex in the endoplasmic reticulum (ER) that contains ECERIFERUM1 (CER1) homologue, CER3 and CYTB5s from P. cablin catalyses the conversion of palmitoyl‐CoA and stearyl‐CoA to long‐chain alkanes pentadecane and heptadecane, respectively. Meanwhile C16 acyl‐CoA and C18 acyl‐CoA are elongated to very‐long‐chain (VLC) acyl‐CoAs by ER‐associated multienzyme fatty acyl‐CoA elongase (FAE) complexes. The VLC‐acyl‐CoAs are converted to VLC‐alkanes (C29 and C31) by the alkane‐forming complex formed by CER1, CER3 and CYTB5s from P. cablin. The dashed arrow represents proposed steps remaining to be elucidated in this study. Enzymes catalysing each step are indicated in blue. ACC, acetyl‐CoA carboxylase (muti‐subunit); ACP, acyl carrier protein; CER, eceriferum; CYTB5, cytochromes b5 isoforms; ENR, enoyl‐ACP reductase; FAS, fatty acid synthase; FATA(B), fatty acyl‐ACP thioesterase A(B); HAD, hydroxyacyl‐ACP dehydrase; KAR, ketoacyl‐ACP reductase; KAS, ketoacyl‐ACP synthase; MCAT, malonyl‐CoA: ACP acyltransferase

Candidate Homo sapiens genes, from OCR of the figure and alias matching: MCAT, FAS, CER1
